BMP6
Organism: Homo sapiens

Complexes listed under this subunit:
- BMP6 x2 [PDB; PDB:2qcw, PDB:6omo, PDB:2r53, PDB:2r52]